Pathway figure: UPR mechanism
Paper: ER Stress-Mediated Signaling: Action Potential and Ca2+ as Key Players. Entaz Bahar, et al. Int J Mol Sci. 2016 Sep;17(9):1558. PMC5037829, F2
Candidate Homo sapiens genes, from OCR of the figure and alias matching: BAX, ATF6, TRAF2, ELF2, ATF4
Candidate Mus musculus genes, from OCR of the figure and alias matching: Bax, Atf6, Traf2, Elf2, Atf4

Caption: UPR mechanism. Upon the aggregation of the unfolded proteins, binding-immunoglobulin protein (BiP) dissociates from inositol requiring protein-1 (IRE1), protein kinase RNA-like ER kinase (PERK), and activating transcription factor-6 (ATF6), allowing their activation. Activated IRE1 splices X-box-binding protein 1 (XBP-1) mRNA, producing spliced XBP-1 (sXBP-1) that translocates to the nucleus and regulates the expression of C/EBP homologous protein (CHOP) transcription factor. IRE1 can recruit tumor necrosis factor receptor (TNFR)-associated factor-2 (TRAF2) and apoptosis-signaling-kinase 1 (ASK1), resulting in the downstream activation of c-Jun N-terminal protein kinase (JNK) and p38 mitogen-activation protein kinase (MAPK). Activated p38 MAPK phosphorylates and activates CHOP, whereas JNK translocates to the mitochondrial membrane, inhibiting B-cell lymphoma 2 (Bcl-2) and activating Bcl-2 interacting protein (Bim). IRE1 can activate Bcl-2 associated X protein (Bax) and Bcl-2 homologous antagonist killer protein (Bak) that induce inositol 1,4,5-triphosphate receptors (IP3Rs) to initiate the release of Ca2+ from the ER. Activated PERK phosphorylates eukaryotic initiation factor 2 (eIF2), which allows the translation of ATF4 through an eIF2-independent pathway, and ATF4 translocates to the nucleus and stimulates the transcription of proteins required to regain ER homeostasis. ATF6 is activated by the Golgi resident enzymes through a limited proteolysis, and it regulates the expression of CHOP. During the ER stress, all three UPR pathways result in the initiation of CHOP transcription.
